(11Z,14Z,17Z,20Z)-Hexacosatetraenoyl-CoA
KEGG compound C21961

Properties
- Formula: C47H78N7O17P3S
- Exact mass: 1137.4388
- Mol weight: 1138.15

Pathways
- Biosynthesis of unsaturated fatty acids (map01040)
- Fatty acid metabolism (map01212)

Classification
- Lipids > FA  Fatty acyls > FA07 Fatty esters > FA0705 Fatty acyl CoAs

Cross-references
- PubChem: 376218994
